SynGO synapse annotation of Cacng8
GO-CAM causal activity model. Organism: Mus musculus.
Rationale: TARP γ-8 is a multipass transmembrane protein which is concentrated in the postsynaptic density plasma membrane at four types of Schaffer collateral/commissural (SSC) synapses in the adult mouse hippocampus: perforated and non-perforated synapses on pyramidal cells; axodendritic synapses on parvalbumin-positive (PV) and PV-negative interneurons (Figure 5C, D, J). Among the TARPs examined in this paper (γ-2, γ-3, γ-8), TARP γ-8 was the only TARP found at nonperforated synapses. Antibodies used in this paper were validated by immunofluorescence labeling (Figure 7) and electron microscopy (Table 2-3) using KO mice for the corresponding TARP. 6/12/2017 Pim - Based on the known transmembrane topology of the protein, the "integral component of ... membrane" term was chosen.. Experimental description: Animals. We used male C57BL/6 wild-type (WT) mice and knock-out (KO) mice defective in GluA1, GluA2, GluA3, or GluA4 (Yamasaki et al., 2011) and in TARP γ-2 (Yamazaki et al., 2010), TARP γ-3, or TARP γ-8 (Fukaya et al., 2006) at the adult stage (2-4 months of age). TARP γ-3-KO mice were produced using the C57BL/6N ES cell line RENKA (Mishina and Sakimura, 2007), as reported previously (Fukaya et al., 2006; Yamazaki et al., 2010). All animal experiments were performed in accordance with the guidelines laid down by the animal welfare committees of Hokkaido University. The numbers of mice examined for respective experiments were as follows: in situ hybridization (WT, 6); immunofluorescence (WT, 9; TARP γ-2-KO, 3; TARP γ-3-KO, 3; TARP γ-8-KO, 3); quantitative postembedding immunogold and conventional electron microscopy (WT, 3; TARP γ-2-KO, 3; TARP γ-3-KO, 3; TARP γ-8-KO, 3).

Annotated activities:
1. activity of Cacng8 [electron microscopy, immunodetection assay: PMID 27076426]
   occurs in: postsynaptic density membrane (part of Schaffer collateral - CA1 synapse) [PMID 27076426]

Gene products: Cacng8